Mechanistic network of fatty acid-mediated regulation of oxidative stress and neuroinflammation
The role of fatty acids in neurodegenerative diseases: mechanistic insights and therapeutic strategies. Yufei Yang, et al. J Lipid Res. 2025 Dec;66(12). PMC12723386, F2

Mechanistic network of fatty acid-mediated regulation of oxidative stress and neuroinflammation. A: Regulation of inflammation. n-3 PUFAs and their specialized proresolving mediators (SPMs) exhibit anti-inflammatory effects by promoting the polarization of microglia from proinflammatory phenotype to anti-inflammatory phenotype. This involves inhibition of TLR4 signaling, downregulation of NF-κB, MAPK, iNOS, and reduction of NO and proinflammatory cytokines (e.g., TNF-α, IL-1β, IL-6), while increasing IL-10 and Arg1 expression. In contrast, n-6 PUFA metabolites (PGE2, TXA2, LTB4) exhibit proinflammatory effects. M1 microglia-derived cytokines further promote the formation of A1 reactive astrocytes, illustrating cross-talk between glial cells. B: Activation of the astrocyte. Impaired mitochondrial oxidative phosphorylation (OxPhos) in astrocytes leads to lipid droplet (LD) accumulation and FA buildup, promoting STAT3 acetylation and reactive astrocyte formation. These astrocytes exhibit suppressed oxidative phosphorylation and iNOS expression and secrete IL-3, which activates microglia and contributes to the neuroinflammatory cycle. In contrast, A2 astrocytes release BDNF and enhance TrkB signaling, supporting neuronal survival via the PI3K/AKT pathway. C: Ferroptosis. Iron uptake via transferrin receptor 1 (TfR1) and divalent metal transporter 1 (DMT1), and export via ferroportin (FPN), regulate intracellular iron levels. Fe2+ catalyzes the Fenton reaction to produce hydroxyl radicals (•OH), driving lipid peroxidation. Under the activity of ACSL4 and LPCAT3, PUFAs are incorporated into membranes and oxidized into phospholipid hydroperoxides (PLOOH), while MUFAs inhibit this process. Knockout of LPCAT3 reduces arachidonic acid (AA) incorporation and increases MUFA levels, protecting against ferroptosis. D: Antioxidant pathways. Cystine imported via the XCT antiporter is converted to cysteine and used for GSH synthesis. GSH is utilized by GPX4 to detoxify PLOOH and suppress lipid peroxidation. n-3 PUFAs such as DHA and EPA activate the Nrf2/HO-1 pathway, inhibit iNOS and NO production, reduce oxidative damage, and restore antioxidant enzyme activities including GPX4 and SOD, maintaining redox balance. E: Mitochondrial dysfunction. Mitochondria are major sources of ROS. Lipid peroxidation (LPO) of mitochondrial membranes exacerbates ROS production in a feedback loop. D-PUFAs protect against LPO and mitochondrial dysfunction. DHA and EPA reduce mitochondrial apoptosis by modulating Bcl-2/BAX ratios and suppressing caspase-3/9 activation. 4-HNE, 4-hydroxynonenal; ACSL4, acyl-CoA synthetase long-chain family member 4; ALA, alpha-linolenic acid; BDNF, brain-derived neurotrophic factor; Cys, cysteine; DMT1, divalent metal transporter 1; D-PUFA, deuterated polyunsaturated fatty acid; FAO, fatty acid oxidation; FPN, ferroportin; GLU, glucose; GPX4, glutathione peroxidase 4; GSH, glutathione; GSR, glutathione reductase; GSSG, glutathione disulfide; iNOS, inducible nitric oxide synthase; KO, knockout; LD, lipid droplet; LPCAT3, lysophosphatidylcholine acyltransferase 3; LPO, lipid peroxidation; LTB4, leukotriene B4; MDA, malondialdehyde; MHCⅡ, major histocompatibility complex class II; MUFA, monounsaturated fatty acid; n-3 PUFAs, omega-3 polyunsaturated fatty acids; NO, nitric oxide; OxPhos, oxidative phosphorylation; PGE2, prostaglandin E2; PLA2, phospholipase A2; ROS, reactive oxygen species; SOD, superoxide dismutase; SPMs, specialized proresolving mediators; TLR4, toll-like receptor 4; TNF-α, tumor necrosis factor-alpha; TrF1, transferrin receptor 1; TXA2, thromboxane A2

Candidate Homo sapiens genes, from OCR of the figure and alias matching: TLR4, IL6, ARG1, S100B, S100A10, BDNF, STAT3, C3, GPX4, LPO, LPCAT3, ACSL4, GSR, BAX
